# thiothixene
Type: synthetic organic, approved drug

Targets:
- 5-HT2A receptor [HTR2A] (antagonist; pKi 7.3; human; PMID 12629531)
- H1 receptor [HRH1] (antagonist; pKi 8.4; human; PMID 12629531)